Receptor: KCNJ14
Organism: Homo sapiens
Protein name: ATP-sensitive inward rectifier potassium channel 14

Ligands in cell-cell communication lists:
- CE(18:1(11Z)): listed by MetaLinksDB; metabolite inhibition
- Ethanol: listed by MetaLinksDB; metabolite activation; score 688